SynGO synapse annotation of Slc6a6
Organism: Mus musculus
Type: Gene Ontology causal activity model
Rationale: The taurine transporter transports taurine into neurons. Taurine transporter (TAUT) KO mice exhibit a strong reduction in the taurine concentration in different brain regions (Table 2). Taurine levels were determined from microdissected, homogenized tissue samples using an amino acid analyser. 25/01/2018 Pim - Taurine is a modulator of LTP (Fig.1+2). KO of the taurine transporter strengthens this effect.. Experimental description: Genotyped 6- to 11-week-old TAUT KO (n= 11) and wild-type (WT, n= 10) mice...
Gene products: Slc6a6

Annotated activities:
1. activity of Slc6a6 [field potential recording, knockout: PMID 12824447]
   part of: modulation of chemical synaptic transmission (occurs in GABA-ergic synapse (part of hippocampal formation)) [PMID 12824447]